Elmo1 (MGI:MGI:2153044)
GO-CAM causal activity model. Organism: Mus musculus.

Annotated activities:
- Elmo1 acts causally upstream of or within phagocytosis [PMID 11595183]
- Elmo1 acts causally upstream of or within actin filament-based process [PMID 11595183]
- Elmo1 has protein binding; input Dock5; occurs in cellular_component; occurs in osteoclast [PMID 27505886]